Etiology of lactic acidosis in malaria
Etiology of lactic acidosis in malaria. Hendrik Possemiers, et al. PLoS Pathog. 2021 Jan;17(1):e1009122. PMC7790250, F1

Both increased lactate production and impaired lactate clearance play a role in the pathogenesis of lactic acidosis. The increased lactate production might have several origins. Intraerythrocytic parasites rely on glycolysis to meet their energy requirements and produce lactate. Parasite sequestration may lead to blood vessel obstruction and induction of hypoxia in the surrounding tissues and cells, which results in increased anaerobic glycolysis. Destruction of uninfected RBCs and iRBCs causes anemia in malaria and decreases the oxygen delivery by the blood. This causes systemic hypoxia and increased anaerobic glycolysis. Malaria infection is characterized by a strong immune response with activated immune cells, which switch to aerobic glycolysis to rapidly generate ATP and metabolic intermediates for proliferation. Under all of these circumstances, glycolysis and thus the conversion of glucose into pyruvate increases. Pyruvate is further converted to lactate by LDHA, and lactate is excreted via an MCT into the circulation, which results in elevated blood lactate levels. Lactate is cleared from the circulation by uptake by gluconeogenic cells in the liver and renal cortex via MCTs. Lactate is subsequently converted to pyruvate by LDHB, and further converted to glucose via the gluconeogenic pathway. Glucose is excreted in the circulation via GLUT transporters and can be used again in the cells and tissues with increased glycolysis. This internal recycling of lactate produced by glycolytic cells and its conversion back to glucose by gluconeogenesis in the liver and kidney is known as the Cori cycle. In malaria, lactate clearance might be decreased due to liver dysfunction, decreased hepatic blood flow, and suppressed gluconeogenesis. In addition, AKI in malaria is associated with necrosis of gluconeogenic cells in the renal cortex and decreased urine excretion, which can both contribute to impaired lactate clearance. Therefore, both liver and kidney pathology can contribute to hyperlactatemia and lactic acidosis in malaria. AKI, acute kidney injury; DC, dendritic cell; GLUT, glucose transporter; iRBC, infected red blood cell; LDH, lactate dehydrogenase; M1, M1 macrophage; MCT, monocarboxylic acid transporter; RBC, red blood cell; T, T cell.
